Reaction: L-proline (MNXM114) [side 1] + Na(+) (MNXM27) [side 2] + L-homoserine (MNXM353) [side 2] = L-proline (MNXM114) [side 2] + Na(+) (MNXM27) [side 1] + L-homoserine (MNXM353) [side 1]
Mass and charge balanced. Transport between compartments.

The same reaction in each source database:
- BiGG: L-Homoserine [cytosol] + Sodium [cytosol] + L-Proline [extracellular] = L-Proline [cytosol] + L-Homoserine [extracellular] + Sodium [extracellular]
- VMH: Sodium [extracellular] + L-homoserine [extracellular] + L-proline [cytosol] => Sodium [cytosol] + L-homoserine [cytosol] + L-proline [extracellular]

Names: Y+LAT2 Utilized transport

Source identifiers: BiGG r1892, VMH r1892
MetaNetX MNXR105804
